Betaine biosynthesis via choline pathway in Brucella abortus (strain S19)

Class: Amine and polyamine biosynthesis

Sub-pathway: betaine from betaine aldehyde
Step 1 of 1: Betaine aldehyde dehydrogenase, gene betB (BAbS19_I05370), UniProt B2SA42, EC 1.2.1.8
  betaine aldehyde + NAD(+) + H2O => glycine betaine + NADH + 2 H(+) [RHEA:15305]
  Cofactors: K(+)
  Evidence for the pathway: by sequence model
